MNXR123968: tellurite:proton symport

Reaction: PMF (MNXM01) [side 1] + tellurite (MNXM1094276) [side 1] = PMF (MNXM01) [side 2] + tellurite (MNXM1094276) [side 2]
Mass and charge balanced. Transport between compartments.
Compounds:
- PMF (MNXM01; mnx:PMF), H, charge 1, SMILES [H+]
- tellurite (MNXM1094276; chebi:30477), O3Te, charge -2, SMILES O=[Te]([O-])[O-]

The same reaction in each source database:
- MetaCyc TRANS-RXN-280 (tellurite:proton symport): tellurite [outside] + H+ [outside] <=> tellurite [inside] + H+ [inside]
- ModelSEED rxn46429 (tellurite:proton symport): H+ [outside] + TeO2 [outside] = H+ [inside] + TeO2 [inside]
